OptFlux repository model iCyp752: Starch and sucrose metabolism
Organism: an organism that the file does not name
8 reactions and 6 genes.
The model file names no subsystems; reactions are grouped by the subsystem or pathway that their identifiers have in BiGG, VMH, KEGG or MetaCyc, so a group may be only a fragment of its pathway.

1. ATP:alpha-D-glucose-1-phosphate adenyltransferase, EC 2.7.7.27
   H+ + ATP + Glucose-1-phosphate -> PPi + ADPglucose  (cytosol)
   Genes: PCC8801_4064

2. alpha,alpha-Trehalose glucohydrolase, EC 3.2.1.28
   H2O + TRHL -> 2 D-Glucose  (cytosol)
   Genes: PCC8801_1396 or PCC8801_1396

3. Amylomaltase (maltotriose), EC 2.4.1.25
   Maltose + Amylotriose <-> D-Glucose + Maltotetraose  (cytosol)
   Genes: PCC8801_1690

4. Amylomaltase (maltotetraose), EC 2.4.1.25
   Maltose + Maltotetraose <-> D-Glucose + Maltopentaose  (cytosol)
   Genes: PCC8801_1690

5. Amylomaltase (maltopentaose), EC 2.4.1.25
   Maltose + Maltopentaose <-> D-Glucose + Maltohexaose  (cytosol)
   Genes: PCC8801_1690

6. alpha-D-Glucoside glucohydrolase, EC 3.2.1.20
   H2O + Maltose -> 2 D-Glucose  (cytosol)
   Genes: PCC8801_1944

7. CTP:D-glucose-1-phosphate cytidylyltransferase, EC 2.7.7.33
   Glucose-1-phosphate + CTP <-> PPi + CDP-glucose  (cytosol)
   Genes: PCC8801_3335

8. beta-D-Glucose 1-phosphate 1,6-phosphomutase, EC 5.4.2.6
   beta-D-Glucose 1-phosphate <-> beta-D-Glucose 6-phosphate  (cytosol)
   Genes: PCC8801_4038